Type: synthetic organic

Targets:
geranylgeranyl diphosphate synthase [GGPS1] (inhibitor, inhibition; pIC50 6.1; human; PMID 18800762)
geranylgeranyl diphosphate synthase [GGPS1] (inhibitor, inhibition; pIC50 6.1; human; PMID 17535895)

Ligand: BPH-628